Organism: Pseudomonas aeruginosa (strain LESB58)

Sub-pathway: L-threonine from L-aspartate
Step 4 of 5: Homoserine kinase, gene thrB (PLES_58911), UniProt B7V732, EC 2.7.1.39
  L-homoserine + ATP = O-phospho-L-homoserine + ADP + H(+) [RHEA:13985]
  Evidence for the pathway: by sequence model

Pathway: L-threonine biosynthesis (amino-acid biosynthesis) in Pseudomonas aeruginosa (strain LESB58).
